fructan biosynthesis (MetaCyc pathway; reactions matched in BKMS-react)

1. 1-kestose + 1-kestose = 1,1-nystose + sucrose
   enzyme: 2,1-fructan:2,1-fructan 1-fructosyltransferase (EC 2.4.1.100); sucrose:sucrose fructosyltransferase (EC 2.4.1.99)
   note: natural substrates
   ids: MetaCyc RXN-1801; BRENDA BS323146
2. 1-kestotriose + sucrose = neokestose + sucrose
   enzyme:  (EC 2.4.1)
   note: natural substrates
   ids: MetaCyc RXN-1802
3. 1-kestotriose + sucrose = 1,6-kestotetraose + D-glucopyranose
   enzyme: levansucrase (EC 2.4.1.10) [Bacillus subtilis subsp. subtilis str. 168 sacB]
   note: natural substrates
   ids: MetaCyc RXN-1804
4. 2 sucrose = D-glucose + beta-D-fructofuranosyl-(2->1)-beta-D-fructofuranosyl alpha-D-glucopyranoside
   enzyme: levansucrase (EC 2.4.1.10) [Bacillus subtilis subsp. subtilis str. 168 sacB]; sucrose:sucrose fructosyltransferase (EC 2.4.1.99); beta-fructofuranosidase (EC 3.2.1.26) [Saccharomyces cerevisiae S288C SUC2; Arabidopsis thaliana CINV1, CINV2, CWINV1, CWINV2, CWINV4, CWINV5, BFRUCT3, BFRUCT4, INVA, INVB, INVC, INVD; Bacillus subtilis subsp. subtilis str. 168 sacA]
   note: natural substrates
   ids: KEGG R00015,R06135; MetaCyc RXN-1781; BRENDA BR44266
5. sucrose + sucrose = D-glucose + 6-kestose
   enzyme: levansucrase (EC 2.4.1.10) [Bacillus subtilis subsp. subtilis str. 168 sacB]; sucrose:sucrose fructosyltransferase (EC 2.4.1.99)
   note: natural substrates
   ids: MetaCyc RXN-1803; BRENDA BS398376,BS398377
Gene names in square brackets are Swiss-Prot proteins with that EC number.